Pathway: gluconeogenesis
Organism: Eremothecium gossypii (strain ATCC 10895 / CBS 109.51 / FGSC 9923 / NRRL Y-1056) (Yeast) (Ashbya gossypii)

Class: Carbohydrate biosynthesis

Member: Phosphoenolpyruvate carboxykinase (ATP), gene PCK1 (AFR292W), UniProt Q753M0, EC 4.1.1.49
  oxaloacetate + ATP = phosphoenolpyruvate + ADP + CO2 [RHEA:18617]
Member: Triosephosphate isomerase, gene TPI1 (AGL201C), UniProt Q750Y8, EC 5.3.1.1
  D-glyceraldehyde 3-phosphate = dihydroxyacetone phosphate [RHEA:18585]
